Organism: Homo sapiens

Regulation collected from pathway and interaction resources:
1. E2F2 (Transcription factor E2F2) activates [this gene product] [ACSN, SPIKE; PMID 12566389, 14597855, 18319725]
2. EDN1 (Endothelin-1) activates [this gene product] [HPRD, Wang; PMID 10438732, 10620363, 9595387]
3. CSNK2A1 (Casein kinase II subunit alpha) acts on [this gene product] [PhosphoSite, iPTMnet; PMID 26543229, 32850305]
4. CSNK1A1 (Casein kinase I isoform alpha) acts on [this gene product] [HPRD, PhosphoSite, iPTMnet, phosphoELM; PMID 12244060]
5. Signalling regulators without a cited paper, each activates [this gene product]: SUCLA2 [Wang]
6. ETS1 (Protein C-ets-1) induces transcription of [this gene product] [ARACNe-GTEx, DoRothEA-A, ExTRI, NTNU.Curated, PAZAR, ReMap, RegNetwork, SIGNOR, TRED, TRRUST, DoRothEA confidence A; PMID 11723240, 20019798, 9595399]
7. E2F2 (Transcription factor E2F2) induces transcription of [this gene product] [ExTRI, NTNU.Curated; PMID 12566389, 19752322]
8. ESR1 (Estrogen receptor) regulates transcription of [this gene product] [HTRIdb, PAZAR, ReMap, DoRothEA confidence B; PMID 18414489]
9. ESR2 (Estrogen receptor beta) regulates transcription of [this gene product] [PAZAR; PMID 21235772]
10. FOXP3 (Forkhead box protein P3) regulates transcription of [this gene product] [HTRIdb; PMID 20554955]
11. STAT3 (Signal transducer and activator of transcription 3) induces transcription of [this gene product] [ExTRI, GEREDB, NTNU.Curated; PMID 11864780]
12. Transcription factors without a cited paper, each regulates transcription of [this gene product]: ETV4 [HOCOMOCO, RegNetwork, TRED, DoRothEA confidence C]
13. Phosphorylation at Thr9 by CSNK2A1 [PhosphoSite]
14. Phosphorylation at Ser18 by CSNK2A1 [PhosphoSite]
15. Phosphorylation at Ser20 by CSNK2A1 [PhosphoSite]
16. Phosphorylation at Ser34 by CSNK1A1 [HPRD, PhosphoSite, phosphoELM]
17. Phosphorylation at Ser36 by CSNK1A1 [HPRD, PhosphoSite, phosphoELM]
18. Binding partners, no direction known: CLK2 [HuRI, IntAct; PMID 25416956, 32296183]

Intercellular roles and location: cell surface, cell surface enzyme, cell surface peptidase, extracellular, intracellular, plasma membrane, plasma membrane transmembrane, receptor, transmembrane, transmembrane predicted
NetPath pathways: Corticotropin-releasing hormone (CRH)

Target: ECE1
Identifier: P42892
Protein name: Endothelin-converting enzyme 1